HCV 796
Homo sapiens, Comparative Toxicogenomics Database, MeSH C539481

HCV 796 results in increased activity of protein:
- CASP3, CASP9 (PMID 19098685)

HCV 796 results in increased expression of protein:
- APAF1 (PMID 19098685)

Interactions in context:
- HCV 796 promotes the reaction [CASP3 protein results in increased cleavage of KRT18 protein] (PMID 19098685)
